kn (knot)
Drosophila melanogaster, DroID transcription factor to gene interactions

Targets from REDfly-18-JAN-11 (1):
kn

Targets from modENCODE-24-JAN-11 (514):
FBgn0029082, Z600, ttk, ERp44, Stat92E, CG44838, fs(1)h, BCL7-like, mRpL39, Larp7, SmydA-2, CBP, Pp2A-29B, Mppe, CG7943, CLIP-190, flfl, CG32647, RNF220, kuk, CG42748, rux, sns, CG2246, CG5676,
hts, Hph, gus, RabX1, Deaf1, CG9166, Polr1D, l(3)73Ah, CG8924, Spn, FBgn0003887, Rubicon, Ehbp1, CG4935, dpr19, ZAP3, Paip2, Mnt, r, Utx, psidin, lncRNA:CR30055, wts, sordd1, Taf1,
Pop4, Myc, Ogg1, FBgn0021818, RpS23, CG5174, Stlk, Ufd4, CG7881, Dpm2, CG8405, ph-d, Alh, mys, Mvb12, CG32196, CaMKI, CG33689, Lnk, CG11362, pan, ras, Trx2, rg, CG12730,
RhoGAP1A, cv, spas, Asx, Asator, dbo, Herp, lncRNA:CR32582, CG9921, Bub1, Pcf11, chic, CG7632, HDAC4, Gbs-70E, raw, CG8097, NijB, CR31958, Stim, Ppt1, rtv, CG12766, MCU, Amun,
CG4230, Cdc50, Mic26-27, tsh, Hand, Pex14, Hcf, TM9SF3, klar, CG4927, U2A, Mcm5, Ino80, Kyat, CG30015, Kots, foxo, r2d2, Prosap, larp, shi, Orc2, CkIIbeta, usp, Cbs,
CG9784, Pdk1, Flo2, Cyt-c1, goe, Prip, CCT3, Cdk8, Oatp30B, ITP, MAN1, Graf, EcR, CG33978, jing, Oga, U2af50, CG12194, CG32369, RpS15, Mer, Ptp69D, CG13326, l(2)gl, CG15111,
Rab10, nonA, PRL-1, CalpA, Fur1, CG11403, CG16952, capu, CG11714, Mob2, HmgD, SAK, Nup153, cwo, how, CG3626, ArgRS, Svil, RtGEF, Gpdh1, Hsp70Aa, ci, Oscillin, mRpL41, Hat1,
Dpit47, lawc, CG12481, tant, PIG-L, mi, CG1486, Klp31E, CG1789, skd, CG4049, bcd, zfh2, Cap-G, DIP1, Nop60B, nolo, Fip1, Tdg, Rme-8, Nep4, mthl2, CG6923, Fem-1, Unc50,
Socs36E, pippin, RpL26, Pex16, lqf, M6, hrm, CG18596, dome, Josd, Ptpmeg, Fer1HCH, MESR4, RanBPM, HSPC300, Fpgs1, CG10098, Prosbeta2, Crk, mle, CG6788, eIF4G1, Sbds, Nemp, Spf30,
RpS21, mrt, CG17068, Lamp1, APC4, CG14621, Lrch, pds5, CheB74a, tank, kibra, Teh1, CG7841, PGAP1, pug, lz, Pfrx, CG6885, FBgn0005630, Tsr1, eIF3c, CG9641, Sumo, twe, kis,
CAH3, brat, CG5273, EndoGI, CG30389, numb, sxc, Sik3, FBgn0000556, CG17768, Bap60, CG15445, rngo, Rab11, Ssu72, Polr1B, shot, CG42353, fzr, CycD, Rpp25, CG7744, Snx6, Trl, Sec61alpha,
Kpc1, prtp, nclb, Cnot4, BEAF-32, CG1463, RhoGAPp190, CG33521, AlkB, Daxx, alpha-Man-Ia, Mdh1, Smyd5, Ptp10D, Gbeta13F, CG8613, Vps33B, Keap1, Act5C, for, CG14818, Spase22-23, CG3281, mid, Nmda1,
CG42671, rudhira, CG5355, eIF5, fray, sm, UbcE2H, Rpn5, Eph, CG11309, spi, CG3902, mRpS17, RpL18A, Galphaq, CG6785, eff, Chi, CG30016, CG3104, CG8478, PIG-C, tna, CG42542, Dsp1,
Aptx, step, mxc, Acn, CG15118, achi, Dd, CkIalpha, Taf8, mub, LSm-4, CG15743, gol, Ubqn, CG13151, Ir31a, AspRS, CG5708, ps, upSET, tkv, bic, CG12016, Scsalpha1, Adar,
CG15387, FBgn0259700, Hsp22, CG12395, ave, FBgn0259247, E(Pc), FBgn0041203, CG31523, Actn, Arl4, IntS6, MCTS1, tacc, pkaap, RhoGAP68F, Jon65Ai, CG14410, ND-SGDH, Hex-A, mRpL3, CG31522, tio, Pi3K68D, CG11050,
noc, Miro, Ankle2, Glg1, Cdk12, l(1)G0020, Rnf11, TAF1C-like, Ptp61F, CG5096, CG3253, MFS18, gw, Rpt3, CG3163, MFS10, Rm62, l(2)k01209, Fer2LCH, CG5004, dj-1beta, Usp47, CG12991, CG3632, Xrp1,
mnb, px, hwt, spdi, unc, Sur-8, jvl, Syb, tsu, CG12316, dpr18, CG2993, Rpn6, oc, CG8043, CG2924, CG17574, CG11178, FBgn0261593, CG7564, CG9426, CG5916, CG31021, Chc, mRF1,
PIG-Q, sau, CG3165, DCP2, U4-U6-60K, ergic53, bves, chico, nmo, asRNA:CR42254, CG1674, CG12096, pho, sgll, gro, FBgn0044510, Jra, tko, ec, Atac3, CG15602, PMCA, SmD1, CG8578, CG8079,
snama, Epg5, CG17601, RpL32, Pten, dikar, Dp, Usp16-45, FBgn0261014, CG14561, Pur-alpha, aurA, Pgm2a, CG2972, mth, eIF4A, CG9044, Art1, velo, CG14478, Nin, FBgn0036169, sordd2, CG31122, Parg,
FBgn0000054, disco, robo1, CG32590, Snap24, DnaJ-1, CG17681, Atpalpha, ksh, CG10324, MESK2, spoon, CG33217, mbl, Coa8, Tao, CG14683, CG8026, Fibp, Ttc19, Src42A, CG5953, crp, Dek, CG32816,
La, Atxn7, Bacc, Nup54, Tsp39D, Stt3A, CG7332, emc, path, Dlic, CG4456, CG13506, stx, CG9215
